CCT3 (chaperonin containing TCP1, subunit 3 (gamma))
Signalling relations curated in SPIKE. Organism: Homo sapiens.

Upstream: ATM regulates (effect not stated) CCT3 by phosphorylation. Shelly
Interacts with: EIF2B2 (IP) [PMID 16169070]; MED9 (Y2H) [PMID 17145710]; MED29 (Y2H) [PMID 17145710]; MAP3K3 (Y2H) [PMID 14743216, 17145710]; MAP3K1 (Y2H) [PMID 14743216, 17145710]; PAFAH1B2 (IP) [PMID 16169070]; NFKB2 (Y2H) [PMID 14743216, 17145710]; ATG10 (IP) [PMID 20562859]; XRCC6 (IP) [PMID 15383276, 16713569]; ZHX2 (Y2H) [PMID 12620389]; YWHAZ [PMID 15161933]; HNRNPA0 (IP) [PMID 16169070]; ZNRD2 (IP) [PMID 16189514]; TBK1 (Y2H) [PMID 14743216, 17145710]; TECPR1 (IP) [PMID 20562859]; MAPK6 (Y2H) [PMID 20936779]; ATG3 (IP) [PMID 20562859]; PRIM1 [PMID 14743216]; HSPA8 (IP) [PMID 16189514]; RAF1 (IP) [PMID 12620389, 16189514]